Pathway figure: Nek2B-mediated chemotheropy-resistant mechanism in TNBC
Paper: Nek2B activates the wnt pathway and promotes triple-negative breast cancer chemothezrapy-resistance by stabilizing β-catenin. Honghong Shen, et al. J Exp Clin Cancer Res. 2019;38:243. PMC6556028, F14
Text mining of the figure suggests these Homo sapiens genes: WNT4, WNT1, WNT2, WNT3A, WNT9B, WNT10A, WNT3, WNT7B, WNT5A, WNT6, WNT5B, CTNNB1, WNT2B, WNT16, WNT7A, WNT8B, WNT10B, WNT8A, WNT9A, WNT11

Caption: A hypothesis working model for Nek2B-mediated chemotheropy-resistant mechanism in TNBC. In the classical wnt signaling pathway, the targeted combination of Nek2B and β-catenin can promote the entry of β-catenin into the nucleus and activate the transcription factor TCF/LEF, and then activate the downstream target genes of the wnt pathway and promote drug resistance of TNBC
